# The Viral E3 CR1 (E3-CR1) Family (TC 9.B.410)

Transporter Classification Database family. Class 9: Incompletely Characterized Transport Systems; subclass 9.B: Putative transport proteins.

The Viral E3 CR1 (E3-CR1) Family The proteins of this family are found in a variety of eukaryotic viruses and in general, have an N-terminal TMS, probably the leader sequence that directs the nascent polypoptide chain to the membrane, and a large C-terminal TMS. The E3 region of all simian and human type viruses, classified within species of human mastadenovirus B (HAdV-B) encodes two unique highly conserved ORFs of unknown function designated E3-CR1beta and E3-CR1gamma. Lakshmi Narayan and Kajon 2020 generated a HAdV-3 mutant encoding small epitope tags at the N-termini of both E3-CR1beta and E3-CR1gamma (HAdV-3 N-tag wt) and a double knock out (HAdV-3 N-tag DKO) mutant virus that does not express either protein. Our studies show that HAdV-3 E3-CR1beta and E3-CR1gamma are type I transmembrane proteins that are produced predominantly at late times post infection, are glycosylated, co-localize at the plasma membrane of non-polarized epithelial cells, and interact with each other. At their extreme C-termini HAdV-B E3-CR1beta and E3-CR1gamma possess a conserved di-leucine motif followed by a class II PDZ domain binding motif (PBM). HAdV-3 E3-CR1beta and E3-CR1gamma are dispensable for virus growth, progeny release, spread, and plaque formation in A549 cells (Lakshmi Narayan and Kajon 2020).